Automatic matches of the figure's words to Homo sapiens gene names (unchecked): CAD, BAS, ANO1

Caption: Schematic presentation of biosynthetic pathways leading to the Phe‐derived aroma compounds in plants. L‐phenylalanine (Phe) is synthesized in the plastid or in the cytosol from chorismate generated via the shikimate pathway. Key enzymes in vanillin and raspberry ketone biosynthesis are in magenta. Enzymes involved in the production of other Phe‐derived aroma compounds are in blue, and transcription factors are in red. Dark red, green, orange, and purple indicate aroma compounds originating from the phenylpropanoid‐related (C6–C2), benzenoid (C6–C1), phenylpropene (C6–C3), and phenylbutanone (C6–C4) branches, respectively. Solid arrows indicate established biochemical steps, and dashed arrows indicate hypothetical steps. Stacked arrows represent multiple enzymatic steps. Abbreviations: BAR, benzaldehyde reductase; BAS, benzalacetone synthase; BA2H, benzoic acid 2‐hydroxylase; BALDH, benzaldehyde dehydrogenase; BEAT, acetyl‐CoA:benzylalcohol acetyltransferase; BPBT, benzoyl‐CoA:benzylalcohol/2‐phenylethanol benzoyltransferase; BSMT, benzoic acid/salicylic acid carboxyl methyltransferase; C3H, p‐coumarate 3‐hydroxylase; C4H, cinnamate 4‐hydroxylase; CAD, cinnamyl alcohol dehydrogenase; CAR, carboxylic acid reductase; CCR, cinnamyl‐CoA reductase; CFAT, coniferyl alcohol acetyltransferase; 4CL, 4‐ coumarate‐CoA ligase; CM 1/2, chorismate mutase 1/2; CNL, cinnamoyl‐CoA ligase; DAHPS, 3‐deoxy‐D‐arabino‐heptulosonate 7‐phosphate synthase; E4P, erythrose 4‐phosphate; EGS, eugenol synthase; HBS, hydroxybenzaldehyde synthase; IGS, isoeugenol synthase; OMT, O‐methyltransferase; PAR, phenylacetaldehyde reductase; PAAS, phenylacetaldehyde synthase; PAL, phenylalanine ammonia‐lyase; PEP, phosphoenolpyruvate; PES, 1‐phenylethanol synthase, PIP, pinoresinol−lariciresinol reductase, isoflavone reductase, phenylcoumaran benzylic ether reductase; RZS1, raspberry ketone/zingerone synthase 1; TAL, tyrosine ammonia‐lyase; Tyr, tyrosine; VpVAN, vanillin synthase; transcription factors: EOBI/II, emission of benzenoids I/II; MYB4, MYB transcription factor 4; ODO1, odorant 1.
Paper: A whiff of the future: functions of phenylalanine‐derived aroma compounds and advances in their industrial production. Oded Skaliter, et al. Plant Biotechnol J. 2022 Sep;20(9):1651-1669. PMC9398379, F2
Pathway figure: Whiff of the future: functions of phenylalanine‐derived aroma compounds and advances in their industrial production
